MNXR203651: 3-demethoxyubiquinone 3-hydroxylase (NADH)

Reaction: NADH (MNXM10) + 2-methoxy-5-methyl-6-all-trans-hexaprenyl-1,4-benzoquinone (MNXM1370509) + O2 (MNXM735438) = 3-demethylubiquinone-6 (MNXM1371923) + NAD(+) (MNXM8) + H2O (WATER)
Mass and charge balanced.
Compounds:
- NADH (MNXM10; chebi:57945), C21H27N7O14P2, charge -2, SMILES NC(=O)C1=CN([C@@H]2O[C@H](COP(=O)([O-])OP(=O)([O-])OC[C@H]3O[C@@H](N4C=NC5=C4N=CN=C5N)[C@H](O)[C@@H]3O)[C@@H](O)[C@H]2O)C=CC1
- 2-methoxy-5-methyl-6-all-trans-hexaprenyl-1,4-benzoquinone (MNXM1370509; chebi:28711), C38H56O3, charge 0, SMILES COC1=CC(=O)C(C)=C(C/C=C(\C)CC/C=C(\C)CC/C=C(\C)CC/C=C(\C)CC/C=C(\C)CCC=C(C)C)C1=O
- O2 (MNXM735438; chebi:15379), O2, charge 0, SMILES O=O
- 3-demethylubiquinone-6 (MNXM1371923; chebi:231821), C38H55O4, charge -1, SMILES COC1=C([O-])C(=O)C(C)=C(C/C=C(\C)CC/C=C(\C)CC/C=C(\C)CC/C=C(\C)CC/C=C(\C)CCC=C(C)C)C1=O
- NAD(+) (MNXM8; chebi:57540), C21H26N7O14P2, charge -1, SMILES NC(=O)C1=CC=C[N+]([C@@H]2O[C@H](COP(=O)([O-])OP(=O)([O-])OC[C@H]3O[C@@H](N4C=NC5=C4N=CN=C5N)[C@H](O)[C@@H]3O)[C@@H](O)[C@H]2O)=C1
- H2O (WATER; mnx:WATER), H2O, charge 0, SMILES [H]O[H]
EC numbers: 1.14.13.253 (3-demethoxyubiquinone 3-hydroxylase (NADH))

The same reaction in each source database:
- Rhea 82851: 2-methoxy-5-methyl-6-all-trans-hexaprenyl-1,4-benzoquinone + NADH + O2 = 3-demethylubiquinone-6 + NAD(+) + H2O
